Reaction: UDP-D-glucose + D-Fructose <-> UDP + Sucrose (SABIO-RK)

Hordeum vulgare: sucrose synthase (EC 2.4.1.13), SS2 (P31923). Source: Sucrose synthase catalyzes the de novo production of ADPglucose linked to starch biosynthesis in heterotrophic tissues of plants (PMID 12773636).
  - Sucrose + UDP => D-Fructose + UDP-D-glucose; tissue endosperm; rate law Michaelis-Menten; pH 7, 37 °C; Km(UDP) 0.00022 M, concentration(Sucrose) 1 M, Vmax 0.004833 mol s^-1 g^-1, concentration(UDP) 0 to 0.002 M
  - Sucrose + UDP => UDP-D-glucose + D-Fructose; tissue endosperm; rate law Michaelis-Menten; pH 7, 37 °C; Km(Sucrose) 0.03 M, concentration(UDP) 0.002 M, concentration(Sucrose) 0 to 1 M, Vmax 0.004833 mol s^-1 g^-1
Saccharum hybrid: sucrose synthase (EC 2.4.1.13). Source: A kinetic study of sugarcane sucrose synthase (PMID 15479226).
  - UDP-D-glucose + D-Fructose => Sucrose + UDP; tissue leaf; rate law Michaelis-Menten; pH 7.3; concentration(UDP-D-glucose) 0.0001 to 0.01 M, Ki(D-Fructose) 0.00223 M, Km(UDP-D-glucose) 0.000234 ± 2.5e-05 M
  - D-Fructose + UDP-D-glucose => UDP + Sucrose; tissue leaf; rate law Michaelis-Menten; pH 7.3; concentration(D-Fructose) 0.001 to 0.015 M, Ki(UDP-D-glucose) 0.104, Km(D-Fructose) 0.00649 ± 0.00061 M
  - Sucrose + UDP => UDP-D-glucose + D-Fructose; tissue leaf; rate law Michaelis-Menten; pH 7; concentration(Sucrose) 0.005 to 0.325 M, Km(Sucrose) 0.0359 ± 0.0023 M, Ki(UDP) 8.6e-05 M
  - Sucrose + UDP => D-Fructose + UDP-D-glucose; tissue leaf; rate law Michaelis-Menten; pH 7; Ki(Sucrose) 0.227 M, Km(UDP) 1.91e-06 ± 1.9e-07 M, concentration(UDP) 0 to 0.001 M
  - Sucrose + UDP => UDP-D-glucose + D-Fructose; tissue leaf; inhibited by UDP-D-glucose; rate law Competitive product inhibition; pH 7; concentration(UDP) 2e-05 to 0.001 M, Km(UDP) 8.6e-05 M, concentration(UDP-D-glucose) 0 to 0.0005 M, Ki(UDP-D-glucose) 0.00012 M
  - UDP + Sucrose => D-Fructose + UDP-D-glucose; tissue leaf; inhibited by D-Fructose; rate law Mixed inhibition; pH 7; concentration(UDP-D-glucose) 0 to 0.0005 M, concentration(Sucrose) 0.01 to 0.32 M, Ki(UDP-D-glucose) 0.00018 M, Km(Sucrose) 0.0359 ± 0.0023 M
  - Sucrose + UDP => D-Fructose + UDP-D-glucose; tissue leaf; inhibited by D-Fructose; rate law Mixed inhibition; pH 7; concentration(D-Fructose) 0 to 0.007 M, Km(UDP) 1.91e-06 ± 1.9e-07 M, concentration(UDP) 2e-05 to 0.001 M, Ki(D-Fructose) 0.0041 M
  - Sucrose + UDP => D-Fructose + UDP-D-glucose; tissue leaf; inhibited by D-Fructose; rate law Mixed inhibition; pH 7; concentration(Sucrose) 0.01 to 0.32 M, concentration(D-Fructose) 0 to 0.007 M, Km(UDP) 0.0359 ± 0.0023 M, Ki(D-Fructose) 0.0018 M
Saccharum officinarum: sucrose synthase (EC 2.4.1.13).
  - UDP + Sucrose => UDP-D-glucose + D-Fructose; rate law Michaelis-Menten; pH 7; Km(Sucrose) 0.0418 ± 0.0034 M
  - UDP + Sucrose => D-Fructose + UDP-D-glucose; rate law Michaelis-Menten; pH 7; Km(UDP) 0.00107 ± 8e-05 M, Hill coefficient(UDP) 1.083 ± 0.06, concentration(Sucrose) 0.32 M
  - Sucrose + UDP => D-Fructose + UDP-D-glucose; rate law Michaelis-Menten; pH 7; Km(Sucrose) 0.109 ± 0.023 M
  - D-Fructose + UDP-D-glucose => Sucrose + UDP; rate law Michaelis-Menten; pH 7; Km(D-Fructose) 0.00649 ± 0.00061 M
Saccharum officinarum: sucrose synthase (EC 2.4.1.13). Source: Partial purification and characterisation of sucrose synthase in sugarcane (PMID 15700416).
  - D-Fructose + UDP-D-glucose => Sucrose + UDP; tissue leaf; rate law Michaelis-Menten; pH 7; Km(UDP-D-glucose) 0.00359 ± 0.00037 M
  - UDP-D-glucose + D-Fructose => Sucrose + UDP; tissue leaf; rate law Michaelis-Menten; pH 7; Km(D-Fructose) 0.00662 ± 0.00155 M
  - D-Fructose + UDP-D-glucose => UDP + Sucrose; tissue leaf; rate law Michaelis-Menten; pH 7; Km(UDP-D-glucose) 0.00053 ± 0.000142 M
  - UDP-D-glucose + D-Fructose => Sucrose + UDP; tissue leaf; rate law Michaelis-Menten; pH 7; Km(D-Fructose) 0.0117 ± 0.0026 M
  - UDP + Sucrose => D-Fructose + UDP-D-glucose; tissue leaf; rate law Michaelis-Menten; pH 7; Hill coefficient(UDP) 1.057 ± 0.208, concentration(Sucrose) 0.32 M, Km(UDP) 0.000214 ± 3.9e-05 M
  - UDP + Sucrose => D-Fructose + UDP-D-glucose; tissue leaf; rate law Michaelis-Menten; pH 7; concentration(Sucrose) 0.32 M, Km(UDP) 1.91e-06 ± 1.9e-07 M, Hill coefficient(UDP) 0.796 ± 0.048
  - UDP + Sucrose => D-Fructose + UDP-D-glucose; tissue leaf; rate law Michaelis-Menten; pH 7; Km(Sucrose) 0.0359 ± 0.0023 M
  - UDP-D-glucose + D-Fructose => UDP + Sucrose; tissue leaf; rate law Michaelis-Menten; pH 7; Km(UDP-D-glucose) 0.000234 ± 2.5e-05 M
Saccharum officinarum: sucrose synthase (EC 2.4.1.13), Q9LKR0. Source: Analysis of sucrose accumulation in the sugar cane culm on the basis of in vitro kinetic data (PMID 11513743).
  - D-Fructose + UDP-D-glucose => Sucrose + UDP; tissue stem; rate law reversible ordered Bi; Ki(D-Fructose) 0.004 M, volume 1 l, concentration(UDP-D-glucose) 0.001 M, Km(Sucrose) 0.05 M, Ki(Sucrose) 0.04 M, Km(UDP-D-glucose) 0.0003 M, Km(UDP) 0.0003 M, concentration(UDP) 0.0002 M, concentration(D-Fructose) 0.001 M, Vmax 1.128e-05 M s^-1, Ki(UDP) 0.0003 M, Keq 5, concentration(Sucrose) 0.001 M, Vmax 5e-06 M s^-1, Km(D-Fructose) 0.004 M
Solanum lycopersicum: sucrose synthase (EC 2.4.1.13).
  - Sucrose + UDP => UDP-D-glucose + D-Fructose; pH 7.5, 28 °C; concentration(Sucrose) 0 to 0.25 M, Km(Sucrose) 0.06296 ± 0.00507 M, specific enz. activity 0.0002552 ± 1.467e-05 katal g^-1, concentration(UDP) 0 to 0.0001 M, Km(UDP) 2.721e-05 ± 4.12e-06 M
  - Sucrose + UDP => D-Fructose + UDP-D-glucose; pH 7.5, 28 °C; Km(UDP) 1.03e-05 ± 1.95e-06 M, Km(Sucrose) 0.05789 ± 0.00152 M, specific enz. activity 0.0002425 ± 1.167e-05 katal g^-1, concentration(Sucrose) 0 to 0.25 M, concentration(UDP) 0 to 0.0001 M
Solanum lycopersicum: sucrose synthase (EC 2.4.1.13), P49037. Source: Purification of tomato sucrose synthase phosphorylated isoforms by Fe(III)-immobilized metal affinity chromatography (PMID 10222051).
  - Sucrose + UDP => D-Fructose + UDP-D-glucose; tissue fruit; pH 7.5, 28 °C; concentration(Sucrose) 0 to 0.25 M, specific enz. activity 0.0002463 ± 2.533e-05 katal g^-1, Km(UDP) 2.525e-05 ± 3.12e-06 M, concentration(UDP) 0 to 0.0001 M, Km(Sucrose) 0.07163 ± 0.00445 M
  - UDP + Sucrose => D-Fructose + UDP-D-glucose; tissue fruit; pH 7.5, 28 °C; specific enz. activity 0.0002417 ± 1.217e-05 katal g^-1, concentration(Sucrose) 0 to 0.25 M, Km(Sucrose) 0.06481 ± 0.0014 M, Km(UDP) 3.138e-05 ± 4.17e-06 M, concentration(UDP) 0 to 0.0001 M
Solanum tuberosum: sucrose synthase (EC 2.4.1.13).
  - D-Fructose + UDP-D-glucose => UDP + Sucrose; rate law Substrate inhibition; recombinant; pH 8, 30 °C; concentration(D-Fructose) 0.01 M, Vmax 0.0003627 katal g^-1, Ki(UDP-D-glucose) 0.0023 M, Km(UDP-D-glucose) 0.00046 M, kcat 142.8 s^-1, kcat/Km(UDP-D-glucose) 3.104e+05 M^-1 s^-1
Solanum tuberosum: sucrose synthase (EC 2.4.1.13), P10691.
  - D-Fructose + UDP-D-glucose => UDP + Sucrose; rate law Substrate inhibition; recombinant; pH 8, 30 °C; kcat/Km(D-Fructose) 3.41e+04 M^-1 s^-1, concentration(UDP-D-glucose) 0.002 M, kcat 69.8 s^-1, Ki(D-Fructose) 0.03588 M, Vmax 0.0001772 katal g^-1, Km(D-Fructose) 0.00205 M
Solanum tuberosum: sucrose synthase (EC 2.4.1.13), sus4 (Q7Y078). Source: Sucrose synthase catalyzes the de novo production of ADPglucose linked to starch biosynthesis in heterotrophic tissues of plants (PMID 12773636).
  - Sucrose + UDP => D-Fructose + UDP-D-glucose; tissue tuber; rate law Michaelis-Menten; recombinant; pH 7, 37 °C; Km(UDP) 0.00022 M, Vmax 0.001333 mol s^-1 g^-1, concentration(UDP) 0 to 0.002 M, concentration(Sucrose) 1 M
  - Sucrose + UDP => UDP-D-glucose + D-Fructose; tissue tuber; rate law Michaelis-Menten; recombinant; pH 7, 37 °C; concentration(Sucrose) 0 to 1 M, Km(Sucrose) 0.035 M, concentration(UDP) 0.002 M, Vmax 0.001333 mol s^-1 g^-1